Curated chemical-gene interactions, Comparative Toxicogenomics Database
Organism: Ovis aries

Effects on cell and tissue processes:
- the compound results in decreased alditol:NADP+ 1-oxidoreductase activity, in Kidney (PMID 28557170)

Compound: catechol (MeSH C034221)
